LPS lipid A biosynthesis in Coxiella burnetii (strain Dugway 5J108-111)

Class: Bacterial outer membrane biogenesis

Member: Bifunctional protein GlmU, gene glmU (CBUD_0173), UniProt A9KBF4, EC 2.7.7.23, 2.3.1.157
  alpha-D-glucosamine 1-phosphate + acetyl-CoA = N-acetyl-alpha-D-glucosamine 1-phosphate + CoA + H(+) [RHEA:13725]
  N-acetyl-alpha-D-glucosamine 1-phosphate + UTP + H(+) = UDP-N-acetyl-alpha-D-glucosamine + diphosphate [RHEA:13509]
  Cofactors: Mg(2+)
  Location: Cytoplasm
  Evidence for the pathway: by sequence model
Member: Lipid-A-disaccharide synthase, gene lpxB (CBUD_0632), UniProt A9KC41, EC 2.4.1.182
  a lipid X + a UDP-2-N,3-O-bis[(3R)-3-hydroxyacyl]-alpha-D-glucosamine = a lipid A disaccharide + UDP + H(+) [RHEA:67828]
  Function: Condensation of UDP-2,3-diacylglucosamine and 2,3-diacylglucosamine-1-phosphate to form lipid A disaccharide, a precursor of lipid A, a phosphorylated glycolipid that anchors the lipopolysaccharide to the outer membrane of the cell.
  Evidence for the pathway: by sequence model
Member: UDP-3-O-acylglucosamine N-acyltransferase, gene lpxD (CBUD_0625), UniProt A9KC34, EC 2.3.1.191
  a UDP-3-O-[(3R)-3-hydroxyacyl]-alpha-D-glucosamine + a (3R)-hydroxyacyl-[ACP] = a UDP-2-N,3-O-bis[(3R)-3-hydroxyacyl]-alpha-D-glucosamine + holo-[ACP] + H(+) [RHEA:53836]
  Evidence for the pathway: by sequence model
